Regulon: SgaR regulon
Organism: Salmonella typhimurium LT2
Source: RegPrecise 3
Regulator type: Transcription factor
Regulation mode: repressor
Size: 6 genes in 2 operons
Method: comparative genomics reconstruction; positions are relative to the first gene's start codon
Biological process: Ascorbate utilization
Effector: Ascorbate-6-phosphate
Regulator family: LacI
Regulator locus tag: STM2345
Regulog: SgaR - Enterobacteriales

Regulated operons:
- sgaA-sgaB-sgaT-tktA-tktB. Sites: ATTTGATAGCGCTATCACAA at -131 (score 6.2); CGCTGGTAGCGCTATCTTTG at -97 (score 5.3). Genes: sgaA (STM2344): Ascorbate-specific PTS system, EIIA component (EC 2.7.1.-); sgaB (STM2343): Ascorbate-specific PTS system, EIIB component (EC 2.7.1.69); sgaT (STM2342): Ascorbate-specific PTS system, EIIC component; tktA (STM2341): Transketolase, N-terminal section (EC 2.2.1.1); tktB (STM2340): Transketolase, C-terminal section (EC 2.2.1.1).
- sgaR. Sites: CAAAGATAGCGCTACCAGCG at -175 (score 5.3); TTGTGATAGCGCTATCAAAT at -141 (score 6.2). Genes: sgaR (STM2345): Ascorbate utilization transcriptional regulator SgaR, LacI family.
